A KEGG ortholog group

Functional classification
* KEGG Orthology (KO) > Not Included in Pathway or Brite > Unclassified: metabolism > Enzymes with EC numbers
* Enzymes > 2. Transferases > 2.3  Acyltransferases > 2.3.1  Transferring groups other than aminoacyl groups > 2.3.1.194  this ortholog

Name of this ortholog: acetoacetyl-CoA synthase
KEGG ortholog K21378
Symbol: nphT7
EC: 2.3.1.194

Cross-references
* COG: COG0332

References
* Okamura E et al. Unprecedented acetoacetyl-coenzyme A synthesizing enzyme of the thiolase superfamily involved in the mevalonate pathway. Proc Natl Acad Sci U S A 107:11265-70 (2010) doi:10.1073/pnas.1000532107
